MNXR130758: reaction in the MetaNetX namespace

Reaction: SEPPVRR-NH2 (MNXM162994) + Succinyl-TYIKA (MNXM169166) = Succinyl-TYIKASEPPVRR-NH2 (MNXM169167) + H2O (WATER)
Not balanced or not checked.
Compounds:
- SEPPVRR-NH2 (MNXM162994; sabiorkM:26928)
- Succinyl-TYIKA (MNXM169166; sabiorkM:26933)
- Succinyl-TYIKASEPPVRR-NH2 (MNXM169167; sabiorkM:26934)
- H2O (WATER; mnx:WATER), H2O, charge 0, SMILES [H]O[H]
EC numbers: 3.4.21

The same reaction in each source database:
- SABIO-RK 11744: H2O + Succinyl-TYIKASEPPVRR-NH2 = SEPPVRR-NH2 + Succinyl-TYIKA
